One subsystem of iG2583_1286, a genome-scale metabolic model of Escherichia coli O55:H7 str. CB9615: 246 reactions and 24 genes (part 1 of 2).

1. Acyl-(acyl carrier protein):phosphate acyltransferase (C18:1)
   H+ + Cis-octadec-11-enoyl-[acyl-carrier protein] (n-C18:1) + Phosphate → Acyl carrier protein + Octadecanoyl-phosphate (n-C18:1)  (cytosol)
   Genes: acpP and plsX

2. Acyl-phosphate:glycerol-3-phosphate acyltransferase (C18:1)
   Glycerol 3-phosphate + Octadecanoyl-phosphate (n-C18:1) → 1-octadec-11-enoyl-sn-glycerol 3-phosphate + H+ + Phosphate  (cytosol)
   Genes: ygiH

3. 1-octadec-7-enoyl-sn-glycerol 3-phosphate O-acyltransferase (n-C18:1), EC 2.3.1.51
   1-octadec-11-enoyl-sn-glycerol 3-phosphate + Cis-octadec-11-enoyl-[acyl-carrier protein] (n-C18:1) → Acyl carrier protein + 1,2-dioctadec-11-enoyl-sn-glycerol 3-phosphate  (cytosol)
   Genes: plsC

4. CDP-diacylglycerol synthetase (n-C18:1), EC 2.7.7.41
   CTP + H+ + 1,2-dioctadec-11-enoyl-sn-glycerol 3-phosphate → CDP-1,2-dioctadec-11-enoylglycerol + Diphosphate  (cytosol)
   Genes: cdsA

5. CDP-Diacylglycerol pyrophostatase (n-C18:1), EC 3.6.1.26
   CDP-1,2-dioctadec-11-enoylglycerol + H2O → CMP + 2 H+ + 1,2-dioctadec-11-enoyl-sn-glycerol 3-phosphate  (cytosol)
   Genes: cdh

6. Phosphatidate phosphatase (n-C18:1)
   H2O + 1,2-dioctadec-11-enoyl-sn-glycerol 3-phosphate → 1,2-Diacyl-sn-glycerol (dioctadec-11-enoyl, n-C18:1) + Phosphate  (cytosol)
   Genes: pgpB

7. Diacylglycerol kinase (n-C18:1)
   1,2-Diacyl-sn-glycerol (dioctadec-11-enoyl, n-C18:1) + ATP → ADP + H+ + 1,2-dioctadec-11-enoyl-sn-glycerol 3-phosphate  (cytosol)
   Genes: dgkA

8. Phosphatidylglycerol synthase (n-C18:1), EC 2.7.8.5
   CDP-1,2-dioctadec-11-enoylglycerol + Glycerol 3-phosphate → CMP + H+ + Phosphatidylglycerophosphate (dioctadec-11-enoyl, n-C18:1)  (cytosol)
   Genes: pgsA

9. Phosphatidylglycerol phosphate phosphatase (n-C18:1), EC 3.1.3.27
   H2O + Phosphatidylglycerophosphate (dioctadec-11-enoyl, n-C18:1) → Phosphatidylglycerol (dioctadec-11-enoyl, n-C18:1) + Phosphate  (cytosol)
   Genes: pgpB or pgpA

10. Cyclopropane fatty acid synthase (Phosphatidylglycerol, n-C18:0), EC 2.1.1.79
   2 S-Adenosyl-L-methionine + Phosphatidylglycerol (dioctadec-11-enoyl, n-C18:1) → 2 S-Adenosyl-L-homocysteine + Cyclopropane phosphatidylglycerol (dioctadec-11,12-cyclo-anoyl, n-C18:0 cyclo) + 2 H+  (cytosol)
   Genes: cfa

11. Lysophospholipase L2 (acyltransferase, 2-acyl-glycerophosphoethanolamine, n-C18:1)
   2-Acyl-sn-glycero-3-phosphoethanolamine (n-C18:1) + Phosphatidylglycerol (dioctadec-11-enoyl, n-C18:1) → Acyl phosphatidylglycerol (n-C18:1) + Sn-Glycero-3-phosphoethanolamine  (cytosol)
   Genes: pldB

12. Glycerophosphodiester phosphodiesterase (Glycerophosphoethanolamine), EC 3.1.4.46, 3.1.4.2
   Sn-Glycero-3-phosphoethanolamine + H2O → Ethanolamine + Glycerol 3-phosphate + H+  (cytosol)
   Genes: ugpQ

13. Acyl-phosphate:glycerol-3-phosphate acyltransferase (C12:0)
   Dodecanoly-phosphate (n-C12:0) + Glycerol 3-phosphate → 1-dodecanoyl-sn-glycerol 3-phosphate + H+ + Phosphate  (cytosol)
   Genes: ygiH

14. 1-tetradecanoyl-sn-glycerol 3-phosphate O-acyltransferase (n-C12:0), EC 2.3.1.51
   1-dodecanoyl-sn-glycerol 3-phosphate + Dodecanoyl-ACP (n-C12:0ACP) → Acyl carrier protein + 1,2-didodecanoyl-sn-glycerol 3-phosphate  (cytosol)
   Genes: plsC

15. CDP-diacylglycerol synthetase (n-C12:0), EC 2.7.7.41
   CTP + H+ + 1,2-didodecanoyl-sn-glycerol 3-phosphate → CDP-1,2-didodecanoylglycerol + Diphosphate  (cytosol)
   Genes: cdsA

16. CDP-Diacylglycerol pyrophostatase (n-C12:0), EC 3.6.1.26
   CDP-1,2-didodecanoylglycerol + H2O → CMP + 2 H+ + 1,2-didodecanoyl-sn-glycerol 3-phosphate  (cytosol)
   Genes: cdh

17. Phosphatidate phosphatase (n-C12:0)
   H2O + 1,2-didodecanoyl-sn-glycerol 3-phosphate → 1,2-Diacyl-sn-glycerol (didodecanoyl, n-C12:0) + Phosphate  (cytosol)
   Genes: pgpB

18. Diacylglycerol kinase (n-C12:0)
   1,2-Diacyl-sn-glycerol (didodecanoyl, n-C12:0) + ATP → ADP + H+ + 1,2-didodecanoyl-sn-glycerol 3-phosphate  (cytosol)
   Genes: dgkA

19. Phosphatidylglycerol synthase (n-C12:0), EC 2.7.8.5
   CDP-1,2-didodecanoylglycerol + Glycerol 3-phosphate → CMP + H+ + Phosphatidylglycerophosphate (didodecanoyl, n-C12:0)  (cytosol)
   Genes: pgsA

20. Phosphatidylglycerol phosphate phosphatase (n-C14:0), EC 3.1.3.27
   H2O + Phosphatidylglycerophosphate (didodecanoyl, n-C12:0) → Phosphatidylglycerol (didodecanoyl, n-C12:0) + Phosphate  (cytosol)
   Genes: pgpB or pgpA

21. Lysophospholipase L2 (acyltransferase, 2-acyl-glycerophosphoglycerol, n-C12:0)
   2-Acyl-sn-glycero-3-phosphoglycerol (n-C12:0) + Phosphatidylglycerol (didodecanoyl, n-C12:0) → Acyl phosphatidylglycerol (n-C12:0) + Glycerophosphoglycerol  (cytosol)
   Genes: pldB

22. Glycerophosphodiester phosphodiesterase (Glycerophosphoglycerol), EC 3.1.4.46
   Glycerophosphoglycerol + H2O → Glycerol 3-phosphate + Glycerol + H+  (cytosol)
   Genes: ugpQ

23. Acyl-phosphate:glycerol-3-phosphate acyltransferase (C14:0)
   Glycerol 3-phosphate + Tetradecanoyl-phosphate (n-C14:0) → 1-tetradecanoyl-sn-glycerol 3-phosphate + H+ + Phosphate  (cytosol)
   Genes: ygiH

24. 1-tetradecanoyl-sn-glycerol 3-phosphate O-acyltransferase (n-C14:0), EC 2.3.1.51
   1-tetradecanoyl-sn-glycerol 3-phosphate + Myristoyl-ACP (n-C14:0ACP) → Acyl carrier protein + 1,2-ditetradecanoyl-sn-glycerol 3-phosphate  (cytosol)
   Genes: plsC

25. CDP-diacylglycerol synthetase (n-C14:0), EC 2.7.7.41
   CTP + H+ + 1,2-ditetradecanoyl-sn-glycerol 3-phosphate → CDP-1,2-ditetradecanoylglycerol + Diphosphate  (cytosol)
   Genes: cdsA

26. CDP-Diacylglycerol pyrophostatase (n-C14:0), EC 3.6.1.26
   CDP-1,2-ditetradecanoylglycerol + H2O → CMP + 2 H+ + 1,2-ditetradecanoyl-sn-glycerol 3-phosphate  (cytosol)
   Genes: cdh

27. Phosphatidate phosphatase (n-C14:0)
   H2O + 1,2-ditetradecanoyl-sn-glycerol 3-phosphate → 1,2-Diacyl-sn-glycerol (ditetradecanoyl, n-C14:0) + Phosphate  (cytosol)
   Genes: pgpB

28. Diacylglycerol kinase (n-C14:0)
   1,2-Diacyl-sn-glycerol (ditetradecanoyl, n-C14:0) + ATP → ADP + H+ + 1,2-ditetradecanoyl-sn-glycerol 3-phosphate  (cytosol)
   Genes: dgkA

29. Phosphatidylglycerol synthase (n-C14:0)
   CDP-1,2-ditetradecanoylglycerol + Glycerol 3-phosphate → CMP + H+ + Phosphatidylglycerophosphate (ditetradecanoyl, n-C14:0)  (cytosol)
   Genes: pgsA

30. Phosphatidylglycerol phosphate phosphatase (n-C14:0)
   H2O + Phosphatidylglycerophosphate (ditetradecanoyl, n-C14:0) → Phosphatidylglycerol (ditetradecanoyl, n-C14:0) + Phosphate  (cytosol)
   Genes: pgpB or pgpA

31. Lysophospholipase L2 (acyltransferase, 2-acyl-glycerophosphoglycerol, n-C14:0)
   2-Acyl-sn-glycero-3-phosphoglycerol (n-C14:0) + Phosphatidylglycerol (ditetradecanoyl, n-C14:0) → Acyl phosphatidylglycerol (n-C14:0) + Glycerophosphoglycerol  (cytosol)
   Genes: pldB

32. Lysophospholipase L2 (acyltransferase, 2-acyl-glycerophosphoethanolamine, n-C14:0)
   2-Acyl-sn-glycero-3-phosphoethanolamine (n-C14:0) + Phosphatidylglycerol (ditetradecanoyl, n-C14:0) → Acyl phosphatidylglycerol (n-C14:0) + Sn-Glycero-3-phosphoethanolamine  (cytosol)
   Genes: pldB

33. Phosphatidylserine syntase (n-C14:0)
   CDP-1,2-ditetradecanoylglycerol + L-Serine → CMP + H+ + Phosphatidylserine (ditetradecanoyl, n-C14:0)  (cytosol)
   Genes: pssA

34. Phosphatidylserine decarboxylase (n-C14:0)
   H+ + Phosphatidylserine (ditetradecanoyl, n-C14:0) → CO2 + Phosphatidylethanolamine (ditetradecanoyl, n-C14:0)  (cytosol)
   Genes: psd

35. Acyl-phosphate:glycerol-3-phosphate acyltransferase (C14:1)
   Glycerol 3-phosphate + Tetradecanoyl-phosphate (n-C14:1) → 1-tetradec-7-enoyl-sn-glycerol 3-phosphate + H+ + Phosphate  (cytosol)
   Genes: ygiH

36. 1-tetradec-7-enoyl-sn-glycerol 3-phosphate O-acyltransferase (n-C14:1), EC 2.3.1.51
   1-tetradec-7-enoyl-sn-glycerol 3-phosphate + Cis-tetradec-7-enoyl-[acyl-carrier protein] (n-C14:1) → Acyl carrier protein + 1,2-ditetradec-7-enoyl-sn-glycerol 3-phosphate  (cytosol)
   Genes: plsC

37. CDP-diacylglycerol synthetase (n-C14:1), EC 2.7.7.41
   CTP + H+ + 1,2-ditetradec-7-enoyl-sn-glycerol 3-phosphate → CDP-1,2-ditetradec-7-enoylglycerol + Diphosphate  (cytosol)
   Genes: cdsA

38. CDP-Diacylglycerol pyrophostatase (n-C14:1), EC 3.6.1.26
   CDP-1,2-ditetradec-7-enoylglycerol + H2O → CMP + 2 H+ + 1,2-ditetradec-7-enoyl-sn-glycerol 3-phosphate  (cytosol)
   Genes: cdh

39. Phosphatidate phosphatase (n-C14:1)
   H2O + 1,2-ditetradec-7-enoyl-sn-glycerol 3-phosphate → 1,2-Diacyl-sn-glycerol (ditetradec-7-enoyl, n-C14:1) + Phosphate  (cytosol)
   Genes: pgpB

40. Diacylglycerol kinase (n-C14:1)
   1,2-Diacyl-sn-glycerol (ditetradec-7-enoyl, n-C14:1) + ATP → ADP + H+ + 1,2-ditetradec-7-enoyl-sn-glycerol 3-phosphate  (cytosol)
   Genes: dgkA

41. Phosphatidylglycerol synthase (n-C14:1)
   CDP-1,2-ditetradec-7-enoylglycerol + Glycerol 3-phosphate → CMP + H+ + Phosphatidylglycerophosphate (ditetradec-7-enoyl, n-C14:1)  (cytosol)
   Genes: pgsA

42. Phosphatidylglycerol phosphate phosphatase (n-C14:1)
   H2O + Phosphatidylglycerophosphate (ditetradec-7-enoyl, n-C14:1) → Phosphatidylglycerol (ditetradec-7-enoyl, n-C14:1) + Phosphate  (cytosol)
   Genes: pgpB or pgpA

43. Lysophospholipase L2 (acyltransferase, 2-acyl-glycerophosphoglycerol, n-C14:1)
   2-Acyl-sn-glycero-3-phosphoglycerol (n-C14:1) + Phosphatidylglycerol (ditetradec-7-enoyl, n-C14:1) → Acyl phosphatidylglycerol (n-C14:1) + Glycerophosphoglycerol  (cytosol)
   Genes: pldB

44. Lysophospholipase L2 (acyltransferase, 2-acyl-glycerophosphoethanolamine, n-C14:1)
   2-Acyl-sn-glycero-3-phosphoethanolamine (n-C14:1) + Phosphatidylglycerol (ditetradec-7-enoyl, n-C14:1) → Acyl phosphatidylglycerol (n-C14:1) + Sn-Glycero-3-phosphoethanolamine  (cytosol)
   Genes: pldB

45. Phosphatidylserine syntase (n-C14:1)
   CDP-1,2-ditetradec-7-enoylglycerol + L-Serine → CMP + H+ + Phosphatidylserine (ditetradec-7-enoyl, n-C14:1)  (cytosol)
   Genes: pssA

46. Phosphatidylserine decarboxylase (n-C14:1)
   H+ + Phosphatidylserine (ditetradec-7-enoyl, n-C14:1) → CO2 + Phosphatidylethanolamine (ditetradec-7-enoyl, n-C14:1)  (cytosol)
   Genes: psd

47. Acyl-phosphate:glycerol-3-phosphate acyltransferase (C16:0)
   Glycerol 3-phosphate + Hexadecanoyl-phosphate (n-C16:0) → 1-hexadecanoyl-sn-glycerol 3-phosphate + H+ + Phosphate  (cytosol)
   Genes: ygiH

48. 1-hexadecanoyl-sn-glycerol 3-phosphate O-acyltransferase (n-C16:0), EC 2.3.1.51
   1-hexadecanoyl-sn-glycerol 3-phosphate + Palmitoyl-ACP (n-C16:0ACP) → Acyl carrier protein + 1,2-dihexadecanoyl-sn-glycerol 3-phosphate  (cytosol)
   Genes: plsC

49. CDP-diacylglycerol synthetase (n-C16:0), EC 2.7.7.41
   CTP + H+ + 1,2-dihexadecanoyl-sn-glycerol 3-phosphate → CDP-1,2-dihexadecanoylglycerol + Diphosphate  (cytosol)
   Genes: cdsA

50. CDP-Diacylglycerol pyrophostatase (n-C16:0), EC 3.6.1.26
   CDP-1,2-dihexadecanoylglycerol + H2O → CMP + 2 H+ + 1,2-dihexadecanoyl-sn-glycerol 3-phosphate  (cytosol)
   Genes: cdh

51. Phosphatidate phosphatase (n-C16:0), EC 3.1.3.4
   H2O + 1,2-dihexadecanoyl-sn-glycerol 3-phosphate → 1,2-Diacyl-sn-glycerol (dihexadecanoyl, n-C16:0) + Phosphate  (cytosol)
   Genes: pgpB

52. Diacylglycerol kinase (n-C16:0), EC 2.7.1.107
   1,2-Diacyl-sn-glycerol (dihexadecanoyl, n-C16:0) + ATP → ADP + H+ + 1,2-dihexadecanoyl-sn-glycerol 3-phosphate  (cytosol)
   Genes: dgkA

53. Phosphatidylglycerol synthase (n-C16:0), EC 2.7.8.5
   CDP-1,2-dihexadecanoylglycerol + Glycerol 3-phosphate → CMP + H+ + Phosphatidylglycerophosphate (dihexadecanoyl, n-C16:0)  (cytosol)
   Genes: pgsA

54. Phosphatidylglycerol phosphate phosphatase (n-C16:0), EC 3.1.3.27
   H2O + Phosphatidylglycerophosphate (dihexadecanoyl, n-C16:0) → Phosphatidylglycerol (dihexadecanoyl, n-C16:0) + Phosphate  (cytosol)
   Genes: pgpA or pgpB

55. Lysophospholipase L2 (acyltransferase, 2-acyl-glycerophosphoethanolamine, n-C16:0)
   2-Acyl-sn-glycero-3-phosphoethanolamine (n-C16:0) + Phosphatidylglycerol (dihexadecanoyl, n-C16:0) → Acyl phosphatidylglycerol (n-C16:0) + Sn-Glycero-3-phosphoethanolamine  (cytosol)
   Genes: pldB

56. Lysophospholipase L2 (acyltransferase, 2-acyl-glycerophosphoglycerol, n-C16:0)
   2-Acyl-sn-glycero-3-phosphoglycerol (n-C16:0) + Phosphatidylglycerol (dihexadecanoyl, n-C16:0) → Acyl phosphatidylglycerol (n-C16:0) + Glycerophosphoglycerol  (cytosol)
   Genes: pldB

57. Phosphatidylserine syntase (n-C16:0), EC 2.7.8.8
   CDP-1,2-dihexadecanoylglycerol + L-Serine → CMP + H+ + Phosphatidylserine (dihexadecanoyl, n-C16:0)  (cytosol)
   Genes: pssA

58. Phosphatidylserine decarboxylase (n-C16:0), EC 4.1.1.65
   H+ + Phosphatidylserine (dihexadecanoyl, n-C16:0) → CO2 + Phosphatidylethanolamine (dihexadecanoyl, n-C16:0)  (cytosol)
   Genes: psd

59. Acyl-phosphate:glycerol-3-phosphate acyltransferase (C16:1)
   Glycerol 3-phosphate + Hexadecanoyl-phosphate (n-C16:1) → 1-hexadec-9-enoyl-sn-glycerol 3-phosphate + H+ + Phosphate  (cytosol)
   Genes: ygiH

60. 1-hexadec-7-enoyl-sn-glycerol 3-phosphate O-acyltransferase (n-C16:1), EC 2.3.1.51
   1-hexadec-9-enoyl-sn-glycerol 3-phosphate + Cis-hexadec-9-enoyl-[acyl-carrier protein] (n-C16:1) → Acyl carrier protein + 1,2-dihexadec-9-enoyl-sn-glycerol 3-phosphate  (cytosol)
   Genes: plsC

61. CDP-diacylglycerol synthetase (n-C16:1), EC 2.7.7.41
   CTP + H+ + 1,2-dihexadec-9-enoyl-sn-glycerol 3-phosphate → CDP-1,2-dihexadec-9-enoylglycerol + Diphosphate  (cytosol)
   Genes: cdsA

62. CDP-Diacylglycerol pyrophostatase (n-C16:1), EC 3.6.1.26
   CDP-1,2-dihexadec-9-enoylglycerol + H2O → CMP + 2 H+ + 1,2-dihexadec-9-enoyl-sn-glycerol 3-phosphate  (cytosol)
   Genes: cdh

63. Phosphatidate phosphatase (n-C16:1)
   H2O + 1,2-dihexadec-9-enoyl-sn-glycerol 3-phosphate → 1,2-Diacyl-sn-glycerol (dihexadec-9-enoyl, n-C16:1) + Phosphate  (cytosol)
   Genes: pgpB

64. Diacylglycerol kinase (n-C16:1)
   1,2-Diacyl-sn-glycerol (dihexadec-9-enoyl, n-C16:1) + ATP → ADP + H+ + 1,2-dihexadec-9-enoyl-sn-glycerol 3-phosphate  (cytosol)
   Genes: dgkA

65. Phosphatidylglycerol synthase (n-C16:1), EC 2.7.8.5
   CDP-1,2-dihexadec-9-enoylglycerol + Glycerol 3-phosphate → CMP + H+ + Phosphatidylglycerophosphate (dihexadec-9-enoyl, n-C16:1)  (cytosol)
   Genes: pgsA

66. Phosphatidylglycerol phosphate phosphatase (n-C16:1), EC 3.1.3.27
   H2O + Phosphatidylglycerophosphate (dihexadec-9-enoyl, n-C16:1) → Phosphatidylglycerol (dihexadec-9-enoyl, n-C16:1) + Phosphate  (cytosol)
   Genes: pgpB or pgpA

67. Cyclopropane fatty acid synthase (Phosphatidylglycerol, n-C16:0), EC 2.1.1.79
   2 S-Adenosyl-L-methionine + Phosphatidylglycerol (dihexadec-9-enoyl, n-C16:1) → 2 S-Adenosyl-L-homocysteine + Cyclopropane phosphatidylglycerol (dihexadec-9,10-cyclo-anoyl, n-C16:0 cyclo) + 2 H+  (cytosol)
   Genes: cfa

68. Lysophospholipase L2 (acyltransferase, 2-acyl-glycerophosphoethanolamine, n-C16:1)
   2-Acyl-sn-glycero-3-phosphoethanolamine (n-C16:1) + Phosphatidylglycerol (dihexadec-9-enoyl, n-C16:1) → Acyl phosphatidylglycerol (n-C16:1) + Sn-Glycero-3-phosphoethanolamine  (cytosol)
   Genes: pldB

69. Lysophospholipase L2 (acyltransferase, 2-acyl-glycerophosphoglycerol, n-C16:1)
   2-Acyl-sn-glycero-3-phosphoglycerol (n-C16:1) + Phosphatidylglycerol (dihexadec-9-enoyl, n-C16:1) → Acyl phosphatidylglycerol (n-C16:1) + Glycerophosphoglycerol  (cytosol)
   Genes: pldB

70. Phosphatidylserine syntase (n-C16:1), EC 2.7.8.8
   CDP-1,2-dihexadec-9-enoylglycerol + L-Serine → CMP + H+ + Phosphatidylserine (dihexadec-9-enoyl, n-C16:1)  (cytosol)
   Genes: pssA

71. Phosphatidylserine decarboxylase (n-C16:1), EC 4.1.1.65
   H+ + Phosphatidylserine (dihexadec-9-enoyl, n-C16:1) → CO2 + Phosphatidylethanolamine (dihexadec-9enoyl, n-C16:1)  (cytosol)
   Genes: psd

72. Cyclopropane fatty acid synthase (Phosphatidylethanolamine, n-C16:0), EC 2.1.1.79
   2 S-Adenosyl-L-methionine + Phosphatidylethanolamine (dihexadec-9enoyl, n-C16:1) → 2 S-Adenosyl-L-homocysteine + Cyclopropane phosphatidylethanolamine (dihexadec-9,10-cyclo-anoyl, n-C16:0 cyclo) + 2 H+  (cytosol)
   Genes: cfa

73. Acyl-phosphate:glycerol-3-phosphate acyltransferase (C18:0)
   Glycerol 3-phosphate + Octadecanoyl-phosphate (n-C18:0) → 1-octadecanoyl-sn-glycerol 3-phosphate + H+ + Phosphate  (cytosol)
   Genes: ygiH

74. 1-octadecanoyl-sn-glycerol 3-phosphate O-acyltransferase (n-C18:0), EC 2.3.1.51
   1-octadecanoyl-sn-glycerol 3-phosphate + Octadecanoyl-ACP (n-C18:0ACP) → Acyl carrier protein + 1,2-dioctadecanoyl-sn-glycerol 3-phosphate  (cytosol)
   Genes: plsC

75. CDP-diacylglycerol synthetase (n-C18:0), EC 2.7.7.41
   CTP + H+ + 1,2-dioctadecanoyl-sn-glycerol 3-phosphate → CDP-1,2-dioctadecanoylglycerol + Diphosphate  (cytosol)
   Genes: cdsA

76. CDP-Diacylglycerol pyrophostatase (n-C18:0), EC 3.6.1.26
   CDP-1,2-dioctadecanoylglycerol + H2O → CMP + 2 H+ + 1,2-dioctadecanoyl-sn-glycerol 3-phosphate  (cytosol)
   Genes: cdh

77. Phosphatidate phosphatase (n-C18:0)
   H2O + 1,2-dioctadecanoyl-sn-glycerol 3-phosphate → 1,2-Diacyl-sn-glycerol (dioctadecanoyl, n-C18:0) + Phosphate  (cytosol)
   Genes: pgpB

78. Diacylglycerol kinase (n-C18:0)
   1,2-Diacyl-sn-glycerol (dioctadecanoyl, n-C18:0) + ATP → ADP + H+ + 1,2-dioctadecanoyl-sn-glycerol 3-phosphate  (cytosol)
   Genes: dgkA

79. Phosphatidylglycerol synthase (n-C18:0), EC 2.7.8.5
   CDP-1,2-dioctadecanoylglycerol + Glycerol 3-phosphate → CMP + H+ + Phosphatidylglycerophosphate (dioctadecanoyl, n-C18:0)  (cytosol)
   Genes: pgsA

80. Phosphatidylglycerol phosphate phosphatase (n-C18:0), EC 3.1.3.27
   H2O + Phosphatidylglycerophosphate (dioctadecanoyl, n-C18:0) → Phosphatidylglycerol (dioctadecanoyl, n-C18:0) + Phosphate  (cytosol)
   Genes: pgpA or pgpB

81. Lysophospholipase L2 (acyltransferase, 2-acyl-glycerophosphoethanolamine, n-C18:0)
   2-Acyl-sn-glycero-3-phosphoethanolamine (n-C18:0) + Phosphatidylglycerol (dioctadecanoyl, n-C18:0) → Acyl phosphatidylglycerol (n-C18:0) + Sn-Glycero-3-phosphoethanolamine  (cytosol)
   Genes: pldB

82. Lysophospholipase L2 (acyltransferase, 2-acyl-glycerophosphoglycerol, n-C18:0)
   2-Acyl-sn-glycero-3-phosphoglycerol (n-C18:0) + Phosphatidylglycerol (dioctadecanoyl, n-C18:0) → Acyl phosphatidylglycerol (n-C18:0) + Glycerophosphoglycerol  (cytosol)
   Genes: pldB

83. Phosphatidylserine syntase (n-C18:0), EC 2.7.8.8
   CDP-1,2-dioctadecanoylglycerol + L-Serine → CMP + H+ + Phosphatidylserine (dioctadecanoyl, n-C18:0)  (cytosol)
   Genes: pssA

84. Phosphatidylserine decarboxylase (n-C18:0), EC 4.1.1.65
   H+ + Phosphatidylserine (dioctadecanoyl, n-C18:0) → CO2 + Phosphatidylethanolamine (dioctadecanoyl, n-C18:0)  (cytosol)
   Genes: psd

85. Glycerol-3-phosphate acyltransferase (C12:0), EC 2.3.1.15
   Dodecanoyl-ACP (n-C12:0ACP) + Glycerol 3-phosphate → 1-dodecanoyl-sn-glycerol 3-phosphate + Acyl carrier protein  (cytosol)
   Genes: acpP and plsB

86. Glycerol-3-phosphate acyltransferase (C14:0), EC 2.3.1.15
   Glycerol 3-phosphate + Myristoyl-ACP (n-C14:0ACP) → 1-tetradecanoyl-sn-glycerol 3-phosphate + Acyl carrier protein  (cytosol)
   Genes: acpP and plsB

87. Glycerol-3-phosphate acyltransferase (C14:1), EC 2.3.1.15
   Glycerol 3-phosphate + Cis-tetradec-7-enoyl-[acyl-carrier protein] (n-C14:1) → 1-tetradec-7-enoyl-sn-glycerol 3-phosphate + Acyl carrier protein  (cytosol)
   Genes: acpP and plsB

88. Glycerol-3-phosphate acyltransferase (C16:0), EC 2.3.1.15
   Glycerol 3-phosphate + Palmitoyl-ACP (n-C16:0ACP) → 1-hexadecanoyl-sn-glycerol 3-phosphate + Acyl carrier protein  (cytosol)
   Genes: acpP and plsB

89. Glycerol-3-phosphate acyltransferase (C16:1), EC 2.3.1.15
   Glycerol 3-phosphate + Cis-hexadec-9-enoyl-[acyl-carrier protein] (n-C16:1) → 1-hexadec-9-enoyl-sn-glycerol 3-phosphate + Acyl carrier protein  (cytosol)
   Genes: acpP and plsB

90. Glycerol-3-phosphate acyltransferase (C18:0), EC 2.3.1.15
   Glycerol 3-phosphate + Octadecanoyl-ACP (n-C18:0ACP) → 1-octadecanoyl-sn-glycerol 3-phosphate + Acyl carrier protein  (cytosol)
   Genes: acpP and plsB

91. Glycerol-3-phosphate acyltransferase (C18:1), EC 2.3.1.15
   Glycerol 3-phosphate + Cis-octadec-11-enoyl-[acyl-carrier protein] (n-C18:1) → 1-octadec-11-enoyl-sn-glycerol 3-phosphate + Acyl carrier protein  (cytosol)
   Genes: acpP and plsB

92. Lysophospholipase L2 (acyltransferase, 2-acyl-glycerophosphoethanolamine, n-C12:0)
   2-Acyl-sn-glycero-3-phosphoethanolamine (n-C12:0) + Phosphatidylglycerol (didodecanoyl, n-C12:0) → Acyl phosphatidylglycerol (n-C12:0) + Sn-Glycero-3-phosphoethanolamine  (cytosol)
   Genes: pldB

93. Phosphatidylserine syntase (n-C12:0), EC 2.7.8.8
   CDP-1,2-didodecanoylglycerol + L-Serine → CMP + H+ + Phosphatidylserine (didodecanoyl, n-C12:0)  (cytosol)
   Genes: pssA

94. Phosphatidylserine decarboxylase (n-C12:0), EC 4.1.1.65
   H+ + Phosphatidylserine (didodecanoyl, n-C12:0) → CO2 + Phosphatidylethanolamine (didodecanoyl, n-C12:0)  (cytosol)
   Genes: psd

95. Lysophospholipase L2 (acyltransferase, 2-acyl-glycerophosphoglycerol, n-C18:1)
   2-Acyl-sn-glycero-3-phosphoglycerol (n-C18:1) + Phosphatidylglycerol (dioctadec-11-enoyl, n-C18:1) → Acyl phosphatidylglycerol (n-C18:1) + Glycerophosphoglycerol  (cytosol)
   Genes: pldB

96. Phosphatidylserine syntase (n-C18:1), EC 2.7.8.8
   CDP-1,2-dioctadec-11-enoylglycerol + L-Serine → CMP + H+ + Phosphatidylserine (dioctadec-11-enoyl, n-C18:1)  (cytosol)
   Genes: pssA

97. Phosphatidylserine decarboxylase (n-C18:1), EC 4.1.1.65
   H+ + Phosphatidylserine (dioctadec-11-enoyl, n-C18:1) → CO2 + Phosphatidylethanolamine (dioctadec-11-enoyl, n-C18:1)  (cytosol)
   Genes: psd

98. Cyclopropane fatty acid synthase (Phosphatidylethanolamine, n-C18:0), EC 2.1.1.79
   2 S-Adenosyl-L-methionine + Phosphatidylethanolamine (dioctadec-11-enoyl, n-C18:1) → 2 S-Adenosyl-L-homocysteine + Cyclopropane phosphatidylethanolamine (dioctadec-11,12-cyclo-anoyl, n-C18:0 cyclo) + 2 H+  (cytosol)
   Genes: cfa

99. Acylphosphatase (C18:1)
   H2O + Octadecanoyl-phosphate (n-C18:1) → 2 H+ + Octadecenoate (n-C18:1) + Phosphate  (cytosol)
   Genes: yccX

100. 2-acyl-glycerophospho-ethanolamine acyltransferase (n-C18:1)
   2-Acyl-sn-glycero-3-phosphoethanolamine (n-C18:1) + ATP + Octadecenoate (n-C18:1) → AMP + Phosphatidylethanolamine (dioctadec-11-enoyl, n-C18:1) + Diphosphate  (cytosol)
   Genes: aas

101. 2-acyl-glycerophospho-glycerol acyltransferase (n-C18:1)
   2-Acyl-sn-glycero-3-phosphoglycerol (n-C18:1) + ATP + Octadecenoate (n-C18:1) → AMP + Phosphatidylglycerol (dioctadec-11-enoyl, n-C18:1) + Diphosphate  (cytosol)
   Genes: aas

102. Acyl-(acyl carrier protein):phosphate acyltransferase (C12:0)
   Dodecanoyl-ACP (n-C12:0ACP) + H+ + Phosphate → Acyl carrier protein + Dodecanoly-phosphate (n-C12:0)  (cytosol)
   Genes: acpP and plsX

103. Acylphosphatase (C12:0)
   Dodecanoly-phosphate (n-C12:0) + H2O → Dodecanoate (n-C12:0) + 2 H+ + Phosphate  (cytosol)
   Genes: yccX

104. 2-acyl-glycerophospho-glycerol acyltransferase (n-C12:0)
   2-Acyl-sn-glycero-3-phosphoglycerol (n-C12:0) + ATP + Dodecanoate (n-C12:0) → AMP + Phosphatidylglycerol (didodecanoyl, n-C12:0) + Diphosphate  (cytosol)
   Genes: aas

105. 2-acyl-glycerophospho-ethanolamine acyltransferase (n-C12:0)
   2-Acyl-sn-glycero-3-phosphoethanolamine (n-C12:0) + ATP + Dodecanoate (n-C12:0) → AMP + Phosphatidylethanolamine (didodecanoyl, n-C12:0) + Diphosphate  (cytosol)
   Genes: aas

106. Acyl-(acyl carrier protein):phosphate acyltransferase (C14:0)
   H+ + Myristoyl-ACP (n-C14:0ACP) + Phosphate → Acyl carrier protein + Tetradecanoyl-phosphate (n-C14:0)  (cytosol)
   Genes: acpP and plsX

107. Acylphosphatase (C14:0)
   H2O + Tetradecanoyl-phosphate (n-C14:0) → 2 H+ + Phosphate + Tetradecanoate (n-C14:0)  (cytosol)
   Genes: yccX

108. 2-acyl-glycerophospho-ethanolamine acyltransferase (n-C14:0)
   2-Acyl-sn-glycero-3-phosphoethanolamine (n-C14:0) + ATP + Tetradecanoate (n-C14:0) → AMP + Phosphatidylethanolamine (ditetradecanoyl, n-C14:0) + Diphosphate  (cytosol)
   Genes: aas

109. 2-acyl-glycerophospho-glycerol acyltransferase (n-C14:0)
   2-Acyl-sn-glycero-3-phosphoglycerol (n-C14:0) + ATP + Tetradecanoate (n-C14:0) → AMP + Phosphatidylglycerol (ditetradecanoyl, n-C14:0) + Diphosphate  (cytosol)
   Genes: aas

110. Acyl-(acyl carrier protein):phosphate acyltransferase (C14:1)
   H+ + Phosphate + Cis-tetradec-7-enoyl-[acyl-carrier protein] (n-C14:1) → Acyl carrier protein + Tetradecanoyl-phosphate (n-C14:1)  (cytosol)
   Genes: acpP and plsX

111. Acylphosphatase (C14:1)
   H2O + Tetradecanoyl-phosphate (n-C14:1) → 2 H+ + Phosphate + Tetradecenoate (n-C14:1)  (cytosol)
   Genes: yccX

112. 2-acyl-glycerophospho-ethanolamine acyltransferase (n-C14:1)
   2-Acyl-sn-glycero-3-phosphoethanolamine (n-C14:1) + ATP + Tetradecenoate (n-C14:1) → AMP + Phosphatidylethanolamine (ditetradec-7-enoyl, n-C14:1) + Diphosphate  (cytosol)
   Genes: aas

113. 2-acyl-glycerophospho-glycerol acyltransferase (n-C14:1)
   2-Acyl-sn-glycero-3-phosphoglycerol (n-C14:1) + ATP + Tetradecenoate (n-C14:1) → AMP + Phosphatidylglycerol (ditetradec-7-enoyl, n-C14:1) + Diphosphate  (cytosol)
   Genes: aas

114. Acyl-(acyl carrier protein):phosphate acyltransferase (C16:0)
   H+ + Palmitoyl-ACP (n-C16:0ACP) + Phosphate → Acyl carrier protein + Hexadecanoyl-phosphate (n-C16:0)  (cytosol)
   Genes: acpP and plsX

115. Acylphosphatase (C16:0)
   H2O + Hexadecanoyl-phosphate (n-C16:0) → 2 H+ + Hexadecanoate (n-C16:0) + Phosphate  (cytosol)
   Genes: yccX

116. 2-acyl-glycerophospho-ethanolamine acyltransferase (n-C16:0), EC 2.3.1.40
   2-Acyl-sn-glycero-3-phosphoethanolamine (n-C16:0) + ATP + Hexadecanoate (n-C16:0) → AMP + Phosphatidylethanolamine (dihexadecanoyl, n-C16:0) + Diphosphate  (cytosol)
   Genes: aas

117. 2-acyl-glycerophospho-glycerol acyltransferase (n-C16:0)
   2-Acyl-sn-glycero-3-phosphoglycerol (n-C16:0) + ATP + Hexadecanoate (n-C16:0) → AMP + Phosphatidylglycerol (dihexadecanoyl, n-C16:0) + Diphosphate  (cytosol)
   Genes: aas

118. Acyl-(acyl carrier protein):phosphate acyltransferase (C16:1)
   H+ + Cis-hexadec-9-enoyl-[acyl-carrier protein] (n-C16:1) + Phosphate → Acyl carrier protein + Hexadecanoyl-phosphate (n-C16:1)  (cytosol)
   Genes: acpP and plsX

119. Acylphosphatase (C16:1)
   H2O + Hexadecanoyl-phosphate (n-C16:1) → 2 H+ + Hexadecenoate (n-C16:1) + Phosphate  (cytosol)
   Genes: yccX

120. 2-acyl-glycerophospho-ethanolamine acyltransferase (n-C16:1)
   2-Acyl-sn-glycero-3-phosphoethanolamine (n-C16:1) + ATP + Hexadecenoate (n-C16:1) → AMP + Phosphatidylethanolamine (dihexadec-9enoyl, n-C16:1) + Diphosphate  (cytosol)
   Genes: aas

121. 2-acyl-glycerophospho-glycerol acyltransferase (n-C16:1)
   2-Acyl-sn-glycero-3-phosphoglycerol (n-C16:1) + ATP + Hexadecenoate (n-C16:1) → AMP + Phosphatidylglycerol (dihexadec-9-enoyl, n-C16:1) + Diphosphate  (cytosol)
   Genes: aas

122. Acyl-(acyl carrier protein):phosphate acyltransferase (C18:0)
   H+ + Octadecanoyl-ACP (n-C18:0ACP) + Phosphate → Acyl carrier protein + Octadecanoyl-phosphate (n-C18:0)  (cytosol)
   Genes: acpP and plsX

123. Acylphosphatase (C18:0)
   H2O + Octadecanoyl-phosphate (n-C18:0) → 2 H+ + Octadecanoate (n-C18:0) + Phosphate  (cytosol)
   Genes: yccX

124. 2-acyl-glycerophospho-ethanolamine acyltransferase (n-C18:0), EC 2.3.1.40
   2-Acyl-sn-glycero-3-phosphoethanolamine (n-C18:0) + ATP + Octadecanoate (n-C18:0) → AMP + Phosphatidylethanolamine (dioctadecanoyl, n-C18:0) + Diphosphate  (cytosol)
   Genes: aas

Subsystem: Glycerophospholipid Metabolism